MetaCyc pathway class: Aurachin Biosynthesis

ModelSEED biochemistry holds 13 reactions in this class.

Broader classes: Antibiotic Biosynthesis; Secondary Metabolite Biosynthesis

Pathways whose reactions all fall in this class (2):
- aurachin A, B, C and D biosynthesis (11 reactions)
- aurachin RE biosynthesis (5 reactions)